Reaction: a carboxy-adenylated [small subunit of molybdopterin synthase] (MNXM10882) + diphosphate (MNXM11) = ATP (MNXM3) + C-terminal Gly-Gly residue (MNXM727945)
Not balanced or not checked.

The same reaction in each source database:
- ModelSEED: ATP + Thi-S = PPi + Carboxyadenylated-MPT-synthases

Names: molybdopterin-synthase adenylyltransferase
EC numbers: 2.7.7.80 (molybdopterin-synthase adenylyltransferase)
Source identifiers: ModelSEED rxn44628
MetaNetX MNXR185837
